# FOS
Type: protein
Organism: Homo sapiens
Identifier: P01100
Protein name: Protein c-Fos

Curated causal relations that act on it:
- arachidonic acid (small molecule) up-regulates FOS (indirect).
  Evidence (PMID 15878913; Homo sapiens): AA increases PC-3 prostate tumor cell growth, total DNA content and endogenous PGE 2 levels via induction of c-fos , cPLA 2 and cox-2 mRNA transcription.
- (-)-anisomycin (chemical) up-regulates FOS by chemical activation.
  Evidence (Other; Homo sapiens; CellSignaling)
- ERK1/2 (protein family: MAPK3, MAPK1) up-regulates the activity of FOS by phosphorylation at Thr325 (TELEPLCtPVVTCTP), Ser374 (PSSDSLSsPTLLAL), Ser362 (AAAHRKGsSSNEPSS), Thr331 (CTPVVTCtPSCTAYT).
  Evidence (PMID 12972619; Homo sapiens): In a previous study we have observed that exposure of nih 3t3 cells to pdgf or serum leads to c-fos phosphorylation by erk on specific residues, thr232, thr325, thr331, and ser374, within the cooh-terminal c-fos tad we have recently shown that erk phosphorylates multiple residues within the carboxylterminal transactivation domain (tad) of c-fos, thus resulting in its increased transcriptional activity.
  Evidence (PMID 16055710): Serine 374 and serine 362 are the primary sites targeted by Erk1/2 and the mitogen-activated protein kinase-activated kinases Rsk1/2 (12, 13, 37, 38, 41), respectively. Their phosphorylation leads to protein stabilization (3, 13, 20, 41). Threonine 325 and threonine 331 are secondary targets of Erk1/2; their modification occurs only when serines 362 and 374 are phosphorylated and Erk1/2 activation is sufficiently sustained (37, 38). This enhances the transcriptional activity of c-Fos
- ERK1/2 (protein family: MAPK3, MAPK1) up-regulates FOS by phosphorylation at Thr232 (GGLPEVAtPESEEAF).
  Evidence (PMID 21561061; Homo sapiens, HuH-7 cell): 3b Augments c-Fos Levels by Activating the ERK Pathway.   Higher c-Fos levels were observed in 3b-expressing cells than in GFP-expressing control cells
  Evidence (PMID 7816602; Homo sapiens): Phosphorylation of the c-fos and c-jun hob1 motif stimulates its activation capacity here we show that the hob1-containing activation domain of c-fos is stimulated by ha-ras in vivo and phosphorylated by a map kinase family member in vitro and that mutating t232 to ala abolishes both functions.
- Gbeta (protein family: GNB5, GNB3, GNB1, GNB2, GNB4) up-regulates FOS by phosphorylation.
  Evidence (PMID 7816602; Homo sapiens; inferred from 70% family members): Phosphorylation of the c-fos and c-jun hob1 motif stimulates its activation capacity here we show that the hob1-containing activation domain of c-fos is stimulated by ha-ras in vivo and phosphorylated by a map kinase family member in vitro and that mutating t232 to ala abolishes both functions.
- MAPK1 (Mitogen-activated protein kinase 1) up-regulates the activity of FOS by phosphorylation at Thr331 (CTPVVTCtPSCTAYT), Ser362 (AAAHRKGsSSNEPSS), Thr325 (TELEPLCtPVVTCTP), Ser374 (PSSDSLSsPTLLAL), Thr232 (GGLPEVAtPESEEAF); target modified by phosphorylation:Ser374;Ser362.
  Evidence (PMID 16055710): Serine 374 and serine 362 are the primary sites targeted by Erk1/2 and the mitogen-activated protein kinase-activated kinases Rsk1/2 (12, 13, 37, 38, 41), respectively. Their phosphorylation leads to protein stabilization (3, 13, 20, 41). Threonine 325 and threonine 331 are secondary targets of Erk1/2; their modification occurs only when serines 362 and 374 are phosphorylated and Erk1/2 activation is sufficiently sustained (37, 38). This enhances the transcriptional activity of c-Fos
  Evidence (PMID 12972619; Homo sapiens): We have recently shown that erk phosphorylates multiple residues within the carboxylterminal transactivation domain (tad) of c-fos, thus resulting in its increased transcriptional activity. ERK2 phosphorylated c-Fos TADs that included Thr- 325, Thr-331, or Ser-374 as unique phospho-acceptor sites, thus indicating that these residues can serve as in vitro targets for the enzymatic activity of ERK2.
  Evidence (PMID 7816602; Homo sapiens, 1BR3.G cell): Phosphorylation of the c-fos and c-jun hob1 motif stimulates its activation capacity here we show that the hob1-containing activation domain of c-fos is stimulated by ha-ras in vivo and phosphorylated by a map kinase family member in vitro and that mutating t232 to ala abolishes both functions.
- MAPK3 (Mitogen-activated protein kinase 3) up-regulates the activity of FOS by phosphorylation at Thr331 (CTPVVTCtPSCTAYT), Thr325 (TELEPLCtPVVTCTP), Ser362 (AAAHRKGsSSNEPSS), Ser374 (PSSDSLSsPTLLAL); target modified by phosphorylation:Ser374;Ser362.
  Evidence (PMID 16055710): Serine 374 and serine 362 are the primary sites targeted by Erk1/2 and the mitogen-activated protein kinase-activated kinases Rsk1/2 (12, 13, 37, 38, 41), respectively. Their phosphorylation leads to protein stabilization (3, 13, 20, 41). Threonine 325 and threonine 331 are secondary targets of Erk1/2; their modification occurs only when serines 362 and 374 are phosphorylated and Erk1/2 activation is sufficiently sustained (37, 38). This enhances the transcriptional activity of c-Fos
  Evidence (PMID 12972619; Homo sapiens): In a previous study we have observed that exposure of nih 3t3 cells to pdgf or serum leads to c-fos phosphorylation by erk on specific residues, thr232, thr325, thr331, and ser374, within the cooh-terminal c-fos tad we have recently shown that erk phosphorylates multiple residues within the carboxylterminal transactivation domain (tad) of c-fos, thus resulting in its increased transcriptional activity.
- MAPK3 (Mitogen-activated protein kinase 3) up-regulates FOS by phosphorylation at Thr232 (GGLPEVAtPESEEAF).
  Evidence (PMID 7816602; Homo sapiens): Phosphorylation of the c-fos and c-jun hob1 motif stimulates its activation capacity here we show that the hob1-containing activation domain of c-fos is stimulated by ha-ras in vivo and phosphorylated by a map kinase family member in vitro and that mutating t232 to ala abolishes both functions.
- PRKACA (cAMP-dependent protein kinase catalytic subunit alpha) up-regulates the activity of FOS by phosphorylation at Ser362 (AAAHRKGsSSNEPSS).
  Evidence (PMID 1545828; Chlorocebus aethiops): Human c-Fos protein is phosphorylated in vitro by PKA. phosphorylation of Fos occurs at serine residue 362. Modification of the Fos protein by phosphorylation with PKA then allows it to act as a regulator of its own synthesis by downregulating fos gene expression at a transcriptional level
- RPS6K (protein family: RPS6KA5, RPS6KA4, RPS6KA3, RPS6KA2, RPS6KA1) up-regulates the activity of FOS by phosphorylation at Ser362 (AAAHRKGsSSNEPSS), Ser374 (PSSDSLSsPTLLAL).
  Evidence (PMID 8248197; Homo sapiens): We now provide evidence that two growth-regulated, nucleus- and cytoplasm-localized protein kinases, 90-kda ribosomal s6 kinase (rsk) and mitogen-activated protein kinase (map kinase), contribute to the serum-induced phosphorylation of c-fos. The major phosphopeptides derived from biosynthetically labeled c-fos correspond to phosphopeptides generated after phosphorylation of c-fos in vitro with both rsk and map kinase. The phosphorylation sites identified for rsk (ser-362) and map kinase (ser-374) are in the transrepression domain. Cooperative phosphorylation at these sites by both enzymes was observed in vitro and reflected in vivo by the predominance of the peptide phosphorylated on both sites, as opposed to singly phosphorylated peptides. This study suggests a role for nuclear rsk and map kinase in modulating newly synthesized c-fos phosphorylation and downstream signaling.
  Evidence (PMID 16055710): Serine 374 and serine 362 are the primary sites targeted by Erk1/2 and the mitogen-activated protein kinase-activated kinases Rsk1/2 (12, 13, 37, 38, 41), respectively. Their phosphorylation leads to protein stabilization (3, 13, 20, 41). Threonine 325 and threonine 331 are secondary targets of Erk1/2; their modification occurs only when serines 362 and 374 are phosphorylated and Erk1/2 activation is sufficiently sustained (37, 38). This enhances the transcriptional activity of c-Fos
- RPS6KA1 (Ribosomal protein S6 kinase alpha-1) up-regulates the activity of FOS by phosphorylation at Ser362 (AAAHRKGsSSNEPSS), Ser374 (PSSDSLSsPTLLAL).
  Evidence (PMID 8248197; Homo sapiens): We now provide evidence that two growth-regulated, nucleus- and cytoplasm-localized protein kinases, 90-kda ribosomal s6 kinase (rsk) and mitogen-activated protein kinase (map kinase), contribute to the serum-induced phosphorylation of c-fos. The major phosphopeptides derived from biosynthetically labeled c-fos correspond to phosphopeptides generated after phosphorylation of c-fos in vitro with both rsk and map kinase. The phosphorylation sites identified for rsk (ser-362) and map kinase (ser-374) are in the transrepression domain. Cooperative phosphorylation at these sites by both enzymes was observed in vitro and reflected in vivo by the predominance of the peptide phosphorylated on both sites, as opposed to singly phosphorylated peptides. This study suggests a role for nuclear rsk and map kinase in modulating newly synthesized c-fos phosphorylation and downstream signaling.
  Evidence (PMID 16055710): Serine 374 and serine 362 are the primary sites targeted by Erk1/2 and the mitogen-activated protein kinase-activated kinases Rsk1/2 (12, 13, 37, 38, 41), respectively. Their phosphorylation leads to protein stabilization (3, 13, 20, 41). Threonine 325 and threonine 331 are secondary targets of Erk1/2; their modification occurs only when serines 362 and 374 are phosphorylated and Erk1/2 activation is sufficiently sustained (37, 38). This enhances the transcriptional activity of c-Fos
- RPS6KA4 (Ribosomal protein S6 kinase alpha-4) up-regulates the activity of FOS by phosphorylation at Ser374 (PSSDSLSsPTLLAL), Ser362 (AAAHRKGsSSNEPSS).
  Evidence (PMID 16055710): Serine 374 and serine 362 are the primary sites targeted by Erk1/2 and the mitogen-activated protein kinase-activated kinases Rsk1/2 (12, 13, 37, 38, 41), respectively. Their phosphorylation leads to protein stabilization (3, 13, 20, 41). Threonine 325 and threonine 331 are secondary targets of Erk1/2; their modification occurs only when serines 362 and 374 are phosphorylated and Erk1/2 activation is sufficiently sustained (37, 38). This enhances the transcriptional activity of c-Fos
  Evidence (PMID 8248197; Homo sapiens): Rsk1/2 phosphorylates the transcription factor c-fos on s362 and increases its activity.
  Evidence (PMID 22187936; Homo sapiens): Rsk1/2 stabilize c-fos and increases its activity.
- miR-155 (microRNA) increases the expression of FOS by post transcriptional regulation.
  Evidence (PMID 24708856; Homo sapiens): We found overexpression of miR-155 led to increase in cJUN, FOS and TRIB2, and decrease in MEIS1, GFI1, cMYC and JARID2.
- CREB1 (Cyclic AMP-responsive element-binding protein 1) increases the expression of FOS by transcriptional regulation (indirect).
  Evidence (PMID 17668895; Homo sapiens, T-lymphocyte): Phosphorylation of creb by msk has been linked to the of nur77, nor1 and c-fos downstream of mapkin various cell types
- ETS1 (Protein C-ets-1) up-regulates the quantity of FOS by transcriptional regulation.
  Evidence (PMID 1722028; Homo sapiens): Furthermore, the possible involvement of an Ets protein in the control of c-fos has interesting implications for proto-oncogene cooperation in cellular growth control.
- GTF2I (General transcription factor II-I) increases the expression of FOS by transcriptional regulation (indirect).
  Evidence (PMID 16611241): For example, TFII-I binds to the Inr element of the T cell receptor Vbeta gene and activates its transcription in reporter gene assays (Cheriyath et al. 1998). TFII-I also activates transcription of c-fos and Goosecoid through binding to the serum response element and the distal element, respectively (Grueneberg et al. 1997; Ku et al. 2005).
- MIR9-1HG (Protein CROC-4) increases the expression of FOS by transcriptional regulation.
  Evidence (PMID 10995546; Rattus norvegicus, Rat-2 cell): CROC-4: a novel brain specific transcriptional activator of c-fos expressed from proliferation through to maturation of multiple neuronal cell types.
- N (Nucleoprotein, Severe acute respiratory syndrome-related coronavirus) increases the expression of FOS by transcriptional regulation.
  Evidence (PMID 14623261; in vitro): The transcription factors c-Fos, FosB, CREB-1, and ATF2 were all activated by the addition of SARS-CoV N protein to the sample well
- TWIST1 (Twist-related protein 1) increases the expression of FOS by transcriptional regulation (indirect).
  Evidence (PMID 19051271; Homo sapiens, HGC-27 cell): we performed microarray analysis to compare the gene expression profiles in HGC-27 cells, with or without small interfering RNA (siRNA)-mediated depletion of TWIST. Our results showed that NF1, RAP1A, SRPX, RBL2, PFDN4, ILK, F2R, ERBB3, and MYB were up-regulated, whereas AKR1C2, FOS, GDF15, NR2F1, ATM, and CTPS were down-regulated after TWIST depletion
- TWIST2 (Twist-related protein 2) increases the expression of FOS by transcriptional regulation (indirect).
  Evidence (PMID 19051271; Homo sapiens, HGC-27 cell): we performed microarray analysis to compare the gene expression profiles in HGC-27 cells, with or without small interfering RNA (siRNA)-mediated depletion of TWIST. Our results showed that NF1, RAP1A, SRPX, RBL2, PFDN4, ILK, F2R, ERBB3, and MYB were up-regulated, whereas AKR1C2, FOS, GDF15, NR2F1, ATM, and CTPS were down-regulated after TWIST depletion
- YY2 (Transcription factor YY2) increases the expression of FOS by transcriptional regulation.
  Evidence (PMID 15087442; Homo sapiens, HeLa cell): YY2 activated the p53 promoter. However, in contrast to YY1, which represses the activity of c-Fos, YY2 increased the activity of the c-Fos promoter.
- CSDE1 (Cold shock domain-containing protein E1) down-regulates the quantity of FOS by post transcriptional regulation.
  Evidence (PMID 15314026; Mus musculus, NIH-3T3 cell): By testing different classes of mammalian poly(A) nucleases, we identified CCR4 as a poly(A) nuclease involved in the mCRD-mediated rapid deadenylation in viv
- SAE1/SAE2 complex (complex: SAE1, UBA2) down-regulates the activity of FOS by sumoylation at Lys265 (SISSMELkTEPFDDF); target in AP1.
  Evidence (PMID 16055711; Homo sapiens): We report here that lysine 265 of c-Fos is conjugated by the peptidic posttranslational modifiers SUMO-1, SUMO-2, and SUMO-3 and that c-Jun can be sumoylated on lysine 257 as well as on the previously described lysine 229. Sumoylation of c-Fos preferentially occurs in the context of c-Jun/c-Fos heterodimers. Inhibition of c-Fos and c-Jun sumoylation stimulates AP-1-dependent transcription activity.
- UBE2I (SUMO-conjugating enzyme UBC9) down-regulates the activity of FOS by sumoylation at Lys265 (SISSMELkTEPFDDF); target in AP1.
  Evidence (PMID 16055711; Homo sapiens): We report here that lysine 265 of c-Fos is conjugated by the peptidic posttranslational modifiers SUMO-1, SUMO-2, and SUMO-3 and that c-Jun can be sumoylated on lysine 257 as well as on the previously described lysine 229. Sumoylation of c-Fos preferentially occurs in the context of c-Jun/c-Fos heterodimers. Inhibition of c-Fos and c-Jun sumoylation stimulates AP-1-dependent transcription activity.
- ARNT (Aryl hydrocarbon receptor nuclear translocator) represses the expression of FOS by transcriptional regulation (indirect).
  Evidence (PMID 21544813; Homo sapiens): Screening by quantitative reverse-transcription PCR and PCR arrays revealed that cyclin E1, CDK2, Fos and Jun were negatively regulated by ARNT, whereas CDKN1C, CNKN2A, CDKN2B, MAPK11 and MAPK14 were positively regulated in HCC